SPN (sialophorin)
Signalling relations curated in SPIKE. Organism: Homo sapiens.

Upstream: HNRNPK inhibits (-) SPN by transcription regulation [Da Silva 2002, PMID 12411317]
Interacts with: INTS1 (Y2H) [PMID 16169070]; FYN (IP) [PMID 16713569]